4-hydroxydihydrocinnamoyl-CoA (cpd23429) in ModelSEED biochemistry

formula C30H40N7O18P3S, charge -4, mass 915.0; SMILES CC(C)(COP(=O)([O-])OP(=O)([O-])OC[C@H]1O[C@@H](n2cnc3c(N)ncnc32)[C@H](O)[C@@H]1OP(=O)([O-])[O-])[C@@H](O)C(=O)NCCC(=O)NCCSC(=O)CCc1ccc(O)cc1; InChIKey KGYNXBHEANIYOS-FUEUKBNZSA-J

Synonyms: 4-dihydrocoumaroyl-CoA; dihydro-4-coumaroyl-CoA; p-dihydrocoumaroyl-CoA

MetaCyc CPD-12449; ChEBI 140639

Formed in:
- NADPH + 4-Coumaroyl-CoA + FADH2 => NADP + FAD + H+ + 4-hydroxydihydrocinnamoyl-CoA (rxn21850)
- NADPH + H+ + 4-Coumaroyl-CoA => NADP + 4-hydroxydihydrocinnamoyl-CoA (rxn42744, EC 1.3.1.117)
Consumed in:
- 3 H+ + 3 Malonyl-CoA + 4-hydroxydihydrocinnamoyl-CoA => 4 CoA + 3 CO2 + Phloretin (rxn21851, EC 2.3.1.-, 2.3.1.74)
- H+ + 3 Malonyl-CoA + 4-hydroxydihydrocinnamoyl-CoA => 4 CoA + 3 CO2 + Naringenin (rxn28195)